Reaction: Acetyl-CoA + alpha-Methyltryptamine <-> Coenzyme A + N-Acetyl-alpha-methyltryptamine (SABIO-RK)

Ovis aries: aralkylamine N-acetyltransferase (EC 2.3.1.87), AANAT (Q29495). Source: Investigation of the roles of catalytic residues in serotonin N-acetyltransferase (PMID 11884405).
  - Acetyl-CoA + alpha-Methyltryptamine => N-Acetyl-alpha-methyltryptamine + Coenzyme A
  values for mutant Y168F GST-fusion, pH 6.8, 30.0 °C: Km(alpha-Methyltryptamine) 0.0042 M, kcat(alpha-Methyltryptamine) 0.013 s^-1